Compound: Zolpidem
KEGG compound C07219

Properties
* Formula: C19H21N3O
* Exact mass: 307.1685
* Mol weight: 307.39

Comment
* Same as: D08690

Cross-references
* CAS: 82626-48-0
* PubChem: 9428
* ChEBI: 10125
* PDB-CCD: R5R[PDBj]
* J-GLOBAL: J33.161I
